Pathway: pimeloyl-CoA biosynthesis
Organism: Methanocaldococcus infernus (strain DSM 11812 / JCM 15783 / ME)

Class: Metabolic intermediate metabolism

Sub-pathway: pimeloyl-CoA from pimelate
Step 1 of 1: 6-carboxyhexanoate--CoA ligase, gene bioW (Metin_0084), UniProt D5VQA3, EC 6.2.1.14
  heptanedioate + ATP + CoA = 6-carboxyhexanoyl-CoA + AMP + diphosphate [RHEA:14781]
  Cofactors: Mg(2+)
  Function: Catalyzes the transformation of pimelate into pimeloyl-CoA with concomitant hydrolysis of ATP to AMP.
  Evidence for the pathway: by sequence model
